Organism: Homo sapiens

Regulation collected from pathway and interaction resources:
1. AR (Androgen receptor) regulates transcription of [this gene product] [HTRIdb; PMID 20610535]

Intercellular roles and location: intracellular

Target: EML5
Identifier: Q05BV3
Protein name: Echinoderm microtubule-associated protein-like 5